Pathway: tRNA-queuosine biosynthesis
Organism: Bordetella parapertussis (strain 12822 / ATCC BAA-587 / NCTC 13253)

Class: tRNA modification

Member: S-adenosylmethionine:tRNA ribosyltransferase-isomerase, gene queA (BPP1147), UniProt Q7WB60, EC 2.4.99.17
  7-aminomethyl-7-carbaguanosine(34) in tRNA + S-adenosyl-L-methionine = epoxyqueuosine(34) in tRNA + adenine + L-methionine + 2 H(+) [RHEA:32155]
  Location: Cytoplasm
  Function: Transfers and isomerizes the ribose moiety from AdoMet to the 7-aminomethyl group of 7-deazaguanine (preQ1-tRNA) to give epoxyqueuosine (oQ-tRNA).
  Evidence for the pathway: by sequence model
Member: NADPH-dependent 7-cyano-7-deazaguanine reductase, gene queF (BPP1768), UniProt Q7W9J1, EC 1.7.1.13
  7-aminomethyl-7-carbaguanine + 2 NADP(+) = 7-cyano-7-carbaguanine + 2 NADPH + 3 H(+) [RHEA:13409]
  Location: Cytoplasm
  Function: Catalyzes the NADPH-dependent reduction of 7-cyano-7-deazaguanine (preQ0) to 7-aminomethyl-7-deazaguanine (preQ1).
  Evidence for the pathway: by sequence model
